A biochemical reaction

[Equation]
Pantetheine 4'-phosphate + H2O <=> Pantetheine + Orthophosphate

[Compounds]
  H2O (C00001, H2O)
  Orthophosphate (C00009, H3PO4)
  Pantetheine (C00831, C11H22N2O4S)
  Pantetheine 4'-phosphate (C01134, C11H23N2O7PS)

[Substrate-product pairs]
  Pantetheine / Pantetheine 4'-phosphate (RC00017)

[Pathways]
  Carbapenem biosynthesis (map00332)
  Biosynthesis of secondary metabolites (map01110)

Name of this reaction: pantetheine-4'-phosphate phosphohydrolase
KEGG reaction R10748

[Enzymes]
  4'-phosphopantetheine phosphatase (EC 3.1.3.110)
  (EC 3.1.3.-)

[Orthologs]
  4'-phosphopantetheine phosphatase (thnH, K18569)

[Cross-references]
  RHEA: 68331
